Pathway figure: Design principle of the biosynthetic pathway of S-HIV production
Paper: Engineering Escherichia coli for the S-selective production of 2-hydroxyisovalerate. Peiling Wu, et al. Biodes Res. 2025 Dec;7(4). PMC13109320, F1

Caption: Design principle of the biosynthetic pathway of S-HIV production. a. Established work for synthesizing (R)-2-hydroxyisovalerate. b. Strategy for the biomimetic synthesis of S-HIV inspired by the native conversion of 4-hydroxyphenylpyruvate (4-HPP) to S-HMA by HmaS. The hypothesized reaction involves the decarboxylation of 2-KMP to S-HIV c. An engineered biological pathway enables the de novo production of S-HIV from renewable carbon sources. Abbreviations: PanE: D-2-hydroxyacid dehydrogenase; HmaS: 4-hydroxymandelate synthase; AHAS: acetolactate synthase; IlvCD: ketol-acid reductoisomerase (IlvC), dihydroxyacid dehydratase (IlvD); LeuABCD: 2-isopropylmalate synthase (LeuA), 3-isopropylmalate dehydrogenase (LeuB), and isopropylmalate isomerase LeuC and LeuD
